Reaction: alpha-meroacyl-1-mycolate-ppm + alpha,alpha-trehalose 6-phosphate = alpha1-trehalose-monomyclolate-phosphate + Polyprenyl-mannose
Not balanced or not checked.

The same reaction in each source database:
- ModelSEED: H+ + Trehalose 6-phosphate + alpha-meroacyl-1-mycolate-ppm = alpha1-trehalose-monomyclolate-phosphate + Polyprenyl-mannose

Names: trehalose-monomycolate-synthesis; TMMS1

Source identifiers: ModelSEED rxn13554
MetaNetX MNXR137595
